Possible mechanisms underlying crosstalk between microglia and astroglia
Neuroinflammation and stress-induced pathophysiology in major depressive disorder: mechanisms and therapeutic implications. Kunying Zhao, et al. Front Cell Neurosci. 2025;19(NA). PMC12055817, F2

Possible mechanisms underlying crosstalk between microglia and astroglia. Interleukin-1α (IL-1α), tumor necrosis factor-α (TNF-α), and C1q secreted by activated microglia induce transcription of astrocytes to produce neurotoxic factors. Microglia can regulate the expression of CCl2, IL-1β and nitric oxide synthase 2 (NOS2) by regulating the expression of vascular endothelial growth factor B (VEGF-B) and transforming growth factor-β (TGF-α) through aryl hydrocarbon receptor (AHR). Microglial TNF-α promotes the release of glutamate from astrocytes and produces neuronal excitotoxicity. The NF-kB pathway in microglia activates the NLRP3 inflammasome, which in turn activates caspase-1 and induces the activation of A1 astrocytes. A1 astrocytes secrete CCL2, CX3CL1, CXCL10, GM-CSF, and IL-1, which in turn activate proinflammatory microglia. The deficiency of sigma-1 receptors in astrocytes leads to the activation of the NF-κB pathway, thereby amplifying the interaction between reactive astrocytes and activated microglia

Text mining of the figure suggests these Homo sapiens genes: CCL2, CX3CL1, CXCL10, NLRP3, AHR, VEGFB, TGFA, NOS2
